Enzyme: alpha-1,6-mannosyl-glycoprotein 2-beta-N-acetylglucosaminyltransferase
EC 2.4.1.143
Class: Transferases > Glycosyltransferases > Hexosyltransferases
Systematic name: UDP-N-acetyl-alpha-D-glucosamine:alpha-D-mannosyl-(1->6)-beta-D-mannosyl-glycoprotein 2-beta-N-acetyl-D-glucosaminyltransferase (configuration-inverting)
Also called: MGAT2 (gene name); N-acetylglucosaminyltransferase II; N-glycosyl-oligosaccharide-glycoprotein N-acetylglucosaminyltransferase II; acetylglucosaminyltransferase II; uridine diphosphoacetylglucosamine-mannoside alpha1->6-acetylglucosaminyltransferase; uridine diphosphoacetylglucosamine-alpha-1,6-mannosylglycoprotein beta-1-2-N-acetylglucosaminyltransferase; uridine diphosphoacetylglucosamine-alpha-D-mannoside beta1-2-acetylglucosaminyltransferase; UDP-GlcNAc:mannoside alpha1-6 acetylglucosaminyltransferase; alpha-1,6-mannosyl-glycoprotein beta-1,2-N-acetylglucosaminyltransferase; GnTII; GlcNAc-T II; UDP-N-acetyl-D-glucosamine:6-(alpha-D-mannosyl)-beta-D-mannosyl-glycoprotein 2-beta-N-acetyl-D-glucosaminyltransferase

Reaction
- UDP-N-acetyl-alpha-D-glucosamine + beta-D-GlcNAc-(1->2)-alpha-D-Man-(1->3)-[alpha-D-Man-(1->6)]-beta-D-Man-(1->4)-beta-D-GlcNAc-(1->4)-beta-D-GlcNAc-N-Asn-[protein] = UDP + beta-D-GlcNAc-(1->2)-alpha-D-Man-(1->3)-[beta-D-GlcNAc-(1->2)-alpha-D-Man-(1->6)]-beta-D-Man-(1->4)-beta-D-GlcNAc-(1->4)-beta-D-GlcNAc-N-Asn-[protein]

Reactions in KEGG
- UDP-N-acetyl-alpha-D-glucosamine + alpha-D-Mannosyl-1,6-(N-acetyl-beta-D-glucosaminyl-1,2-alpha-D-mannosyl-1,3)-beta-D-mannosyl-R <=> UDP + N-Acetyl-beta-D-glucosaminyl-1,2-alpha-D-mannosyl-1,6-(N-acetyl-beta-D-glucosaminyl-1,2-alpha-D-mannosyl-1,3)-beta-D-mannosyl-R (R04653)
- UDP-N-acetyl-alpha-D-glucosamine + 6-(alpha-D-Mannosyl)-beta-D-mannosyl-R <=> UDP + 6-(2-[N-Acetyl-beta-D-glucosaminyl]-alpha-D-mannosyl)-beta-D-mannosyl-R (R07258)
- UDP-N-acetyl-D-glucosamine + G00014 <=> UDP + G00015 (R05985)

Substrates
- UDP-N-acetyl-alpha-D-glucosamine; beta-D-GlcNAc-(1->2)-alpha-D-Man-(1->3)-[alpha-D-Man-(1->6)]-beta-D-Man-(1->4)-beta-D-GlcNAc-(1->4)-beta-D-GlcNAc-N-Asn-[protein]

Products
- UDP; beta-D-GlcNAc-(1->2)-alpha-D-Man-(1->3)-[beta-D-GlcNAc-(1->2)-alpha-D-Man-(1->6)]-beta-D-Man-(1->4)-beta-D-GlcNAc-(1->4)-beta-D-GlcNAc-N-Asn-[protein]

Pathways
- N-Glycan biosynthesis (map00510)
- Various types of N-glycan biosynthesis (map00513)
- Metabolic pathways (map01100)

Comment
- The enzyme, found in plants and animals, participates in the processing of N-glycans in the Golgi apparatus. Its activity initiates the synthesis of the second antenna of di-antennary complex N-glycans. While the natural substrate (produced by EC 3.2.1.114, mannosyl-oligosaccharide 1,3-1,6-alpha-mannosidase) is described here, the minimal substrate recognized by the enzyme is alpha-D-Man-(1->6)-[beta-D-GlcNAc-(1->2)-alpha-D-Man-(1->3)]-beta-D-Man-R.

Orthologs
- alpha-1,6-mannosyl-glycoprotein beta-1,2-N-acetylglucosaminyltransferase (MGAT2, K00736): human MGAT2; Arabidopsis AT2G05320

History
- EC 2.4.1.143 created 1984, modified 2001 (EC 2.4.1.51 created 1972, part incorporated 1984), modified 2018

References
- Harpaz N and Schachter H. Control of glycoprotein synthesis. Bovine colostrum UDP-N-acetylglucosamine:alpha-D-mannoside beta 2-N-acetylglucosaminyltransferase I. Separation from UDP-N-acetylglucosamine:alpha-D-mannoside beta 2-N-acetylglucosaminyltransferase II, partial purification, and substrate specificity. J Biol Chem 255:4885-93 (1980) PMID:6445358
- Mendicino J et al. Isolation and properties of alpha-D-mannose:beta-1,2-N-acetylglucosaminyltransferase from trachea mucosa. Biochemistry 20:967-76 (1981) PMID:6452163
- Oppenheimer CL et al. The nonidentity of porcine N-acetylglucosaminyltransferases I and II. J Biol Chem 256:11477-82 (1981) PMID:6457827
- Schachter H et al. Glycosyltransferases involved in elongation of N-glycosidically linked oligosaccharides of the complex or N-acetyllactosamine type. Methods Enzymol 98:98-134 (1983) PMID:6366476
- Bendiak B and Schachter H. Control of glycoprotein synthesis. Kinetic mechanism, substrate specificity, and inhibition characteristics of UDP-N-acetylglucosamine:alpha-D-mannoside beta 1-2 N-acetylglucosaminyltransferase II from rat liver. J Biol Chem 262:5784-90 (1987) PMID:2952645
- Bendiak B and Schachter H. Control of glycoprotein synthesis. Purification of UDP-N-acetylglucosamine:alpha-D-mannoside beta 1-2 N-acetylglucosaminyltransferase II from rat liver. J Biol Chem 262:5775-83 (1987) PMID:2952644
- Tan J et al. The human UDP-N-acetylglucosamine: alpha-6-D-mannoside-beta-1,2- N-acetylglucosaminyltransferase II gene (MGAT2). Cloning of genomic DNA, localization to chromosome 14q21, expression in insect cells and purification of  the recombinant protein. Eur J Biochem 231:317-28 (1995) PMID:7635144
